Reaction: UDP-D-glucose + 3-D-Glucosyl-1,2-diacylglycerol <-> UDP + Diglucosyl-diacylglycerol (SABIO-RK)